Interferon alpha receptor-ligand complex, IFNA16 variant
Organism: Homo sapiens
Complex Portal accession: CPX-6004
Also called: Interferon alpha beta receptor-ligand complex; IFNAR complex; Type I interferon receptor-ligand complex; Type I IFN receptor-ligand complex
Assembly: Heterotrimer

Receptor-ligand complex whose formation is triggered in response to viruses, bacteria or microbial nucleic acids to engage downstream signalling pathways that activate innate and adaptive immune responses. Following complex assembly TYK2 (P29597) and/or members of the JAK family of tyrosine-protein kinases are activated by reciprocal transphosphorylation. Subsequently, they phosphorylate several tyrosine residues in the membrane-distal, intracellular domains of IFNAR1 and IFNAR2, which, in turn, recruit further effector proteins that propagate downstream signalling.

Properties: There are three different types of IFNs (I–III), and the type I IFNs are the largest family. It can be divided into five classes (IFN-alpha, beta, epsilon, kappa and omega), of which IFN-alpha can be further divided into 12 subtypes (IFNA1,2,4,5,6,7,8,10,14,16,17,21). IFNAR1 and IFNAR2 are present as monomers at the plasma membrane of unstimulated cells. Upon stimulus induction (e.g. viral infection), type I IFNs bind IFNAR1 and IFNAR2 triggering the formation of an active signalling complex.

Gene Ontology: cellular response to virus (GO:0098586); type I interferon receptor activity (GO:0004905); type I interferon signaling pathway (GO:0060337); protein tyrosine kinase activity (GO:0004713)

Components:
1. IFNA16 (Interferon alpha-16, UniProt P05015), 1 copy
2. IFNAR1 (Interferon alpha/beta receptor 1, UniProt P17181), 1 copy
3. IFNAR2 (Interferon alpha/beta receptor 2, UniProt P48551), 1 copy

Evidence: biological system reconstruction evidence based on paralogy evidence used in manual assertion (ECO:0005546)
References: PMID 30936491, PMID 23046138